Pathway: 7,8-dihydroneopterin triphosphate biosynthesis
Organism: Streptococcus pyogenes serotype M1

Class: Cofactor biosynthesis

Sub-pathway: 7,8-dihydroneopterin triphosphate from GTP
Step 1 of 1: GTP cyclohydrolase 1, gene folE (SPy_1097), UniProt P0C0C2, EC 3.5.4.16
  GTP + H2O = 7,8-dihydroneopterin 3'-triphosphate + formate + H(+) [RHEA:17473]
